UMP biosynthesis via de novo pathway in Streptococcus pyogenes serotype M12 (strain MGAS2096)

Class: Pyrimidine metabolism

Sub-pathway: (S)-dihydroorotate from bicarbonate
Step 2 of 3: Aspartate carbamoyltransferase catalytic subunit, gene pyrB (MGAS2096_Spy0708), UniProt Q1JCE8, EC 2.1.3.2
  carbamoyl phosphate + L-aspartate = N-carbamoyl-L-aspartate + phosphate + H(+) [RHEA:20013]
  Function: Catalyzes the condensation of carbamoyl phosphate and aspartate to form carbamoyl aspartate and inorganic phosphate, the committed step in the de novo pyrimidine nucleotide biosynthesis pathway.
  Evidence for the pathway: by sequence model

Sub-pathway: UMP from orotate
Step 1 of 2: Orotate phosphoribosyltransferase, gene pyrE (MGAS2096_Spy0776), UniProt Q1JC80, EC 2.4.2.10
  orotidine 5'-phosphate + diphosphate = orotate + 5-phospho-alpha-D-ribose 1-diphosphate [RHEA:10380]
  Cofactors: Mg(2+)
  Evidence for the pathway: by sequence model
Step 2 of 2: Orotidine 5'-phosphate decarboxylase, gene pyrF (MGAS2096_Spy0775), UniProt Q1JC81, EC 4.1.1.23
  orotidine 5'-phosphate + H(+) = UMP + CO2 [RHEA:11596]
  Evidence for the pathway: by sequence model
